# Paramethadione (INN)
KEGG drug D00495
Also called: Paradione (TN)

[Properties]
* Formula: C7H11NO3
* Exact mass: 157.0739
* Mol weight: 157.17

[Efficacy]
* Anticonvulsant

[Targets]
* CACNA1-L

[Pathways of the targets]
* MAPK signaling pathway (hsa04010)
* Calcium signaling pathway (hsa04020)

[Class]
* Neuropsychiatric agent
* DG03199  Antiepileptic agent
* DG02032  Oxazolidine antiepileptic

[Classification]
* Anatomical Therapeutic Chemical (ATC) classification > N NERVOUS SYSTEM > N03 ANTIEPILEPTICS > N03A ANTIEPILEPTICS > N03AC Oxazolidine derivatives > N03AC01 Paramethadione
* Drug groups > Neuropsychiatric agent > DG03199  Antiepileptic agent > DG02032  Oxazolidine antiepileptic
* Target-based classification of drugs > Ion channels > Voltage-gated ion channels > Calcium channels > CACNA1-L

[Comment]
* Oxazolidine derivative
* Same as: C07411
* ATC code: N03AC01

[Cross-references]
* CAS: 115-67-3
* PubChem: 7847561
* ChEBI: 7921
* LigandBox: D00495
* J-GLOBAL: J5.271J
